# Ecgonine <=> Pseudoecgonine
KEGG reaction R06730

Equation:
Ecgonine <=> Pseudoecgonine

Compounds:
* Ecgonine (C10858, C9H15NO3)
* Pseudoecgonine (C12449, C9H15NO3)

Substrate-product pairs:
* Ecgonine / Pseudoecgonine (RC01645)

Pathways:
* Tropane, piperidine and pyridine alkaloid biosynthesis (map00960)

Enzymes:
* (EC 5.1.-.-)

Comment:
* ecgonine epimerase

References:
* Lister DL et al. Degradation of cocaine by a mixed culture of Pseudomonas fluorescens MBER and Comamonas acidovorans MBLF. Appl Environ Microbiol 62:94-9 (1996) PMID:8572717
